FBXL19 (Homo sapiens): relations recorded in Comparative Toxicogenomics Database

FBXL19 is affected by 3',5'-cyclic UMP; Arsenic [PMID 25304211]; FR900359 [PMID 37730182]; acrolein [PMID 32699268]; alpha-pinene [PMID 32699268]; aristolochic acid A [PMID 33212167]; atrazine [PMID 22378314]; benzo[a]pyrene [PMID 27901495]; caffeine [PMID 31195006]; copper(II) oxide [PMID 22077320]; ozone [PMID 32699268, 35430440]; valproic acid [PMID 29154799]; volatile organic compound [PMID 32699268].